Pathway: polypeptide chain elongation
Organism: Bacillus cereus (strain G9842)

Class: Protein biosynthesis

Member: Elongation factor P, gene efp (BCG9842_B0927), UniProt B7IXI8
  Location: Cytoplasm
  Function: Involved in peptide bond synthesis. Stimulates efficient translation and peptide-bond synthesis on native or reconstituted 70S ribosomes in vitro. Probably functions indirectly by altering the affinity of the ribosome for aminoacyl-tRNA, thus increasing their reactivity as acceptors for peptidyl transferase.
  Evidence for the pathway: by sequence model
